2-nonaprenyl-6-methoxy-1,4-benzoquinone (cpd16766) in ModelSEED biochemistry

formula C52H78O3, charge 0; SMILES COC1=CC(=O)C=C(C/C=C(\C)CC/C=C(\C)CC/C=C(\C)CC/C=C(\C)CC/C=C(\C)CC/C=C(\C)CC/C=C(\C)CC/C=C(\C)CCC=C(C)C)C1=O; InChIKey DSQJYJRTAYOLRM-JSGWLJPKSA-N

MetaCyc CPD-11661

Formed in:
- O2 + 2-nonaprenyl-6-methoxyphenol <=> 2-nonaprenyl-6-methoxy-1,4-benzoquinone (rxn13108)
Consumed in:
- S-Adenosyl-L-methionine + 2-nonaprenyl-6-methoxy-1,4-benzoquinone <=> S-Adenosyl-homocysteine + H+ + 2-nonaprenyl-3-methyl-6-methoxy-1,4-benzoquinone (rxn12879)
- NADPH + H+ + 2-nonaprenyl-6-methoxy-1,4-benzoquinone => NADP + 2-methoxy-6-all trans-nonaprenyl-2-methoxy-1,4-benzoquinol (rxn36790, EC 1.6.5.2)
- NADH + H+ + 2-nonaprenyl-6-methoxy-1,4-benzoquinone => NAD + 2-methoxy-6-all trans-nonaprenyl-2-methoxy-1,4-benzoquinol (rxn36791, EC 1.6.5.2)